MNXR167516: reaction in the MetaNetX namespace

Reaction: 1,2-di-(9Z-octadecenoyl)-sn-glycero-3-phosphocholine (MNXM1364449) + N-(5Z,8Z,11Z,14Z-eicosatetraenoyl)-ethanolamine (MNXM737355) = (9Z-octadecenoyl)-sn-glycero-3-phosphocholine (MNXM145537) + 2-[(5Z,8Z,11Z,14Z)-eicosatetraenoylamino]ethyl (9Z)-octadecenoate (MNXM146885)
Not balanced or not checked.

The same reaction in each source database:
- Rhea 38751: N-(5Z,8Z,11Z,14Z-eicosatetraenoyl)-ethanolamine + 1,2-di-(9Z-octadecenoyl)-sn-glycero-3-phosphocholine = 2-[(5Z,8Z,11Z,14Z)-eicosatetraenoylamino]ethyl (9Z)-octadecenoate + (9Z-octadecenoyl)-sn-glycero-3-phosphocholine
